paromomycin biosynthetic gene cluster from Streptomyces rimosus subsp. paromomycinus (MIBiG BGC0000712)

Organism: Streptomyces rimosus subsp. paromomycinus (NCBI taxon 92743)
Biosynthetic class: saccharide
Locus: AJ628955.2
Annotation: completeness unknown, quality questionable.

Compounds
paromomycin: C23H45N5O14, 615.2963 Da; SMILES NC[C@H]1O[C@H](O[C@@H]2[C@@H](CO)O[C@@H](O[C@@H]3[C@@H](O)[C@H](N)C[C@H](N)[C@H]3O[C@H]3O[C@H](CO)[C@@H](O)[C@H](O)[C@H]3N)[C@@H]2O)[C@H](N)[C@@H](O)[C@@H]1O; bioactivity: anthelmintic, antibacterial, antifungal, antiprotozoal; database ids npatlas:NPA0635, pubchem:165580

Genes, in cluster order
CAF32360.1 (80 aa, - strand): putative P450 heme thiolate protein
CAF32361.1 (413 aa, - strand): putative cytochrome P450 hydroxylase. predicted role: biosynthetic, additional; domains p450
CAF32362.1 (1110 aa, - strand): putative non-ribosomal peptide synthetase. predicted role: biosynthetic; domain order AMP-binding - PCP - TD
CAF32363.1 (158 aa, - strand): hypothetical protein
CAF32364.1 (260 aa, + strand): hypothetical protein
CAF32365.1 (136 aa, + strand): hypothetical protein
CAF32366.1 (211 aa, + strand): putative polyketide cyclase /reductase. domain order Polyketide_cyc2
CAF32367.1 (372 aa, - strand): putative amidinotransferase. predicted role: biosynthetic, additional; domains pgm_amidino
CAF32368.1 (169 aa, - strand): putative regulator protein. predicted role: other
CAF32369.1 (80 aa, + strand): putative regulator protein
CAF32370.1 (304 aa, + strand): putative DNA-binding protein
CAF32371.1 (271 aa, - strand): hypothetical protein. predicted role: other
parE (CAF32372.1; 339 aa, + strand): putative 3-amino-2,3-dideoxy-scyllo-inositol 1-dehydrogenase. predicted role: biosynthetic; domain order PKS_ER
parS (CAF32373.1; 424 aa, + strand): putative bifunctional L-glutamine:ketocyclitol aminotransferase I and II. predicted role: biosynthetic; domain order Aminotran_1_2
parC (CAF32374.1; 386 aa, + strand): putative 2-deoxy-scyllo-inosose synthase / cyclase. predicted role: biosynthetic; domains DOIS, DHQ_synthase
parM (CAF32375.1; 417 aa, + strand): putative UDP-NAc-glucosamine:2-deoxystreptamine 4-glycosyltransferase. predicted role: biosynthetic, additional; domains Glycos_transf_1
parT (CAF32376.1; 604 aa, + strand): putative ABC transporter, ATP-binding protein. predicted role: transport
parU (CAF32377.1; 628 aa, + strand): putative ABC transporter, ATP-binding protein. predicted role: transport
parQ (CAF32378.1; 546 aa, + strand): putative paromomycin 6'-dehydrogenase
parN (CAF32379.1; 298 aa, + strand): hypothetical protein
parP (CAF32380.1; 231 aa, + strand): putative phosphatase. predicted role: biosynthetic, additional
parX (CAF32381.1; 90 aa, + strand): hypothetical protein
parF (CAF32382.1; 367 aa, + strand): putative glycosyltransferase III
parD (CAF32383.1; 253 aa, + strand): putative 2-N-acetylhexosamine deacetylase. predicted role: biosynthetic, additional; domains PIG-L
parL (CAF32384.1; 637 aa, - strand): hypothetical protein. predicted role: biosynthetic, additional; domains NeoL
parB (CAF32385.1; 417 aa, + strand): putative paromomycin 6'-aminotransferase. predicted role: biosynthetic, additional; domain order Aminotran_3
parA (CAF32386.2; 1302 aa, + strand): putative paromomycin production protein
parK (CAG44621.1; 455 aa, - strand): extracellular aminoglycoside phosphate phosphatase. predicted role: biosynthetic, additional; domains strK1
parI (CAG44622.1; 163 aa, + strand): ParI
parR__aphA_ (CAG44623.1; 262 aa, + strand): aminoglycoside 3'-phosphotransferase. predicted role: other; domains APH
parY (CAG44624.1; 229 aa, - strand): hypothetical protein ParY
parG (CAG44625.1; 400 aa, - strand): ParG
parH (CAG44626.1; 184 aa, - strand): ParH
SriL03.14c (CAG44627.1; 76 aa, - strand): NDP-hexose synthase (fragment)
SriL03.13 (CAG44628.1; 775 aa, + strand): chitinase
SriL03.12c (CAG44629.1; 284 aa, - strand): SriL03.12c. predicted role: other
SriL03.11 (CAG44630.1; 209 aa, + strand): SriL03.11
SriL03.10c (CAG44631.1; 292 aa, - strand): SriL03.10c
SriL03.9 (CAG44632.1; 285 aa, + strand): SriL03.9. predicted role: biosynthetic, additional; domain order PKS_KR
SriL03.8 (CAG44633.1; 41 aa, + strand): SriL03.8

References: PMID 19362651, doi:10.1002/9780470149676.ch2